Candidate Homo sapiens genes, from OCR of the figure and alias matching: STAR, CYP17A1, HSD3B2, CYP11B1

Caption: Schematic of part of C21-steroird biosynthesis pathway. Genes shown in red were associated with a significant increase in variability in individuals homozygous for the rs1105995 risk allele (A) in breast tissue (i.e. 4 of the 70 breast-derived genes from Fig. ).
Paper: Variable expression quantitative trait loci analysis of breast cancer risk variants. George A. R. Wiggins, et al. Sci Rep. 2021;11:7192. PMC8009949, F6
Pathway figure: Part of C21-steroird biosynthesis pathway
